One subsystem of Curated model of A. baumannii ATCC 19606 (BioModels MODEL2406250008), a genome-scale metabolic model of Acinetobacter baumannii ATCC 19606 = CIP 70.34 = JCM 6841: 2 reactions and 2 genes.

reaction | equation | compartment | EC | gene rule | PMID
UDP-N-acetylmuramoyl-L-alanyl-D-glutamate:(L)-meso-2,6-diaminoheptanedioate gamma-ligase (ADP-forming) | UDP-N-acetylmuramoyl-L-alanyl-D-glutamate + meso-2,6-Diaminoheptanedioate + ATP -> UDP-N-acetylmuramoyl-L-alanyl-D-gamma-glutamyl-meso-2,6-diaminopimelate + ADP + Orthophosphate | cytoplasm | 6.3.2.13 | PROKKA_01443 | -
UDP-N-acetylmuramoyl-L-alanyl-D-glutamyl-meso-2,6-diaminoheptanedioate:D-alanyl-D-alanine ligase(ADP-forming) | UDP-N-acetylmuramoyl-L-alanyl-D-gamma-glutamyl-meso-2,6-diaminopimelate + D-Alanyl-D-alanine + ATP -> UDP-N-acetylmuramoyl-L-alanyl-D-glutamyl-6-carboxy-L-lysyl-D-alanyl-D-alanine + ADP + Orthophosphate | cytoplasm | 6.3.2.10 | PROKKA_01444 | -

Genes: PROKKA_01443, PROKKA_01444

Subsystem: Lysine biosynthesis; rn00550 Peptidoglycan biosynthesis